Reaction: (E)-4-hydroxyphenylacetaldehyde oxime (MNXM725973) + a reduced flavin (MNXM728238) + O2 (MNXM735438) = an oxidized flavin (MNXM729100) + (S)-4-hydroxymandelonitrile (MNXM768) + 2 H2O (WATER)
Not balanced or not checked.
Compounds:
- (E)-4-hydroxyphenylacetaldehyde oxime (MNXM725973; chebi:15666), C8H9NO2, charge 0, SMILES O/N=C/CC1=CC=C(O)C=C1
- a reduced flavin (MNXM728238; chebi:62787), C12H11N4O2*, charge 0, SMILES [*]N1C2=CC(C)=C(C)C=C2NC2=C1NC(=O)NC2=O
- O2 (MNXM735438; chebi:15379), O2, charge 0, SMILES O=O
- an oxidized flavin (MNXM729100; chebi:60531), C12H8N4O2*, charge -1, SMILES [*]N1C2=CC(C)=C(C)C=C2N=C2C(=O)[N-]C(=O)N=C21
- (S)-4-hydroxymandelonitrile (MNXM768; chebi:16660), C8H7NO2, charge 0, SMILES N#C[C@@H](O)C1=CC=C(O)C=C1
- H2O (WATER; mnx:WATER), H2O, charge 0, SMILES [H]O[H]

The same reaction in each source database:
- MetaCyc: (E)-(4-hydroxyphenyl)acetaldehyde oxime + a reduced [NADPH-hemoprotein reductase] + dioxygen => (S)-4-hydroxymandelonitrile + an oxidized [NADPH-hemoprotein reductase] + 2 H2O

Names: 4-hydroxyphenylacetaldehyde oxime monooxygenase
EC numbers: 1.14.14.37 (4-hydroxyphenylacetaldehyde oxime monooxygenase)
Source identifiers: MetaCyc 1.14.13.68-RXN
MetaNetX MNXR114929
